Transcription factor: BCL3 (BCL3 transcription coactivator)
Organism: Homo sapiens
Source: CollecTRI
Content: signed transcription factor to target gene interactions collected from curated and text-mined resources

Activated targets (5):
- CAMP (cathelicidin antimicrobial peptide): GEREDB; PMID 19282837
- BCL2 (BCL2 apoptosis regulator): ExTRI, NTNU curated; PMID 12835724
- EGFR (epidermal growth factor receptor): ExTRI, TRRUST; PMID 17881446, 18367518
- CCND1 (cyclin D1): ExTRI, GEREDB, NTNU curated; PMID 11713278, 12808109, 20420878, 20731879, 24189068
- MDM2 (MDM2 proto-oncogene): SIGNOR; PMID 16384933

Repressed targets (5):
- IL23A (interleukin 23 subunit alpha): ExTRI, GEREDB; PMID 18375954
- NFKB1 (nuclear factor kappa B subunit 1): ExTRI, TRRUST; PMID 11387332, 14573596, 24459141, 7896265
- BCL3 (BCL3 transcription coactivator): ExTRI, NTNU curated; PMID 16732314, 17963943, 19208752
- CRTC3 (CREB regulated transcription coactivator 3): GEREDB; PMID 17644518
- CTCF (CCCTC-binding factor): ExTRI, SIGNOR, TRRUST; PMID 21912613

Targets with no sign in the literature, counted as activated by default (19):
- ADRB2 (adrenoceptor beta 2): ExTRI; PMID 18052923
- CDKN2A (cyclin dependent kinase inhibitor 2A): ExTRI; PMID 18375954
- CXCL8 (C-X-C motif chemokine ligand 8): ExTRI, GEREDB; PMID 16306601
- IFNG (interferon gamma): GEREDB; PMID 12424703
- IL10 (interleukin 10): ExTRI; PMID 15465827, 16148099
- IL2 (interleukin 2): ExTRI; PMID 20235165
- IL6 (interleukin 6): ExTRI; PMID 12907458, 16732314
- LCK (LCK proto-oncogene, Src family tyrosine kinase): ExTRI; PMID 16099425
- MMP1 (matrix metallopeptidase 1): ExTRI; PMID 12483727
- MYB (MYB proto-oncogene, transcription factor): TRRUST; PMID 9694711
- NOS2 (nitric oxide synthase 2): ExTRI; PMID 17641044
- PDK4 (pyruvate dehydrogenase kinase 4): ExTRI, NTNU curated; PMID 19451226
- PDLIM7 (PDZ and LIM domain 7): ExTRI; PMID 17963943
- PTHLH (parathyroid hormone like hormone): ExTRI; PMID 17554373
- RB1 (RB transcriptional corepressor 1): ExTRI; PMID 8649843
- RELA (RELA proto-oncogene, NF-kB subunit): TRRUST; PMID 7896265
- SELP (selectin P): ExTRI; PMID 7559449, 9488441
- TF (transferrin): ExTRI; PMID 9694711
- TNF (tumor necrosis factor): ExTRI, NTNU curated; PMID 12907458, 15465827, 22782967, 22798670, 24130828
